superpathway of avenacin A biosynthesis (MetaCyc pathway)

13 reactions in ModelSEED biochemistry, ordered through shared intermediates.

1. S-Adenosyl-L-methionine + Anthranilate <=> S-Adenosyl-homocysteine + H+ + N-Methylanthranilate
  S-Adenosyl-L-methionine:anthranilate N-methyltransferase, rxn00725; EC 2.1.1.111
2. UDP-glucose + N-Methylanthranilate <=> UDP + N-methylanthraniloyl-beta-D-glucopyranose
  N-methylanthranilate glucosyltransferase, rxn41992; dG'0 2.7 +/- 0.7 kcal/mol (eQuilibrator)
3. des-acyl avenacin A + N-methylanthraniloyl-beta-D-glucopyranose <=> D-Glucose + Avenacin A-1
  des-acyl avenacin A acyltransferase, rxn46787
4. Anthranilate + UDP-GLUCOSE <=> UDP + 1-O-beta-D-Glucopyranosyl anthranilate
  RXN-11853.c, rxn22192; EC 2.4.1.-; dG'0 2.0 +/- 0.6 kcal/mol (eQuilibrator)
5. 1-O-beta-D-Glucopyranosyl anthranilate + des-acyl avenacin A <=> D-Glucose + des-methyl avenacin A-1
  des-acyl avenacin A acylglucoside ltransferase, rxn43854
6. UDP-glucose + Anthranilate <=> UDP + 1-O-beta-D-Glucopyranosyl anthranilate
  RXN-11853.c.metaexp.CPD-12575, rxn37097; EC 2.4.1.-; dG'0 2.7 +/- 0.7 kcal/mol (eQuilibrator)
7. O2 + beta-Amyrin + Reduced flavin <=> H2O + H+ + Flavin + 12,13beta-epoxy-beta-amyrin
  beta-amyrin epoxidase, rxn41273
8. O2 + Reduced flavin + 12,13beta-epoxy-beta-amyrin <=> H2O + H+ + Flavin + 12,13beta-epoxy-16beta-hydroxy-beta-amyrin
  12,13beta-epoxy-beta-amyrin monohydroxylase, rxn47171
9. 12,13beta-epoxy-16beta-hydroxy-beta-amyrin => monodeglucosyl des-acyl avenacin A
  unnamed reaction, rxn40845
10. UDP-glucose + monodeglucosyl des-acyl avenacin A <=> UDP + H+ + des-acyl avenacin A
  unnamed reaction, rxn45699
11. benzenecarboxylic acid beta-D-glucose ester + des-acyl avenacin A <=> D-Glucose + avenacin A-2
  des-acyl avenacin A  acyltransferase, rxn46595
12. O2 + beta-Amyrin + Reduced flavin <=> H2O + H+ + Flavin + 16beta-hydroxy-beta-amyrin
  unnamed reaction, rxn41938; EC 1.14.14.63
13. O2 + Reduced flavin + 16beta-hydroxy-beta-amyrin <=> H2O + H+ + Flavin + 12,13beta-epoxy-16beta-hydroxy-beta-amyrin
  16beta-hydroxy-beta-amyrin epoxidase, rxn47820

Classes: Triterpenoid Biosynthesis; Terpenoid Biosynthesis; Secondary Metabolite Biosynthesis

Contains: avenacin A-1 biosynthesis; avenacin A-2 biosynthesis; des-methyl avenacin A-1 biosynthesis; N-methylanthraniloyl-β-D-glucopyranose biosynthesis